Possible Homo sapiens genes, matched automatically to the figure's text: NDUFAB1, ACR, BCR

Caption: Late (green box) biotin biosynthesis is conserved in all biotin-synthesizing organisms and is catalyzed by the action of four enzymes: BioF, BioA, BioD, and BioB, which convert pimeloyl-ACP/CoA to biotin. Synthesis of the pimeloyl-ACP moiety differs between bacteria. In E. coli (red box), BioC methylates malonyl-ACP to form malonyl-ACP methyl ester, which then enters the fatty-acid elongation pathway. BioH demethylates pimeloyl-ACP methyl ester to form pimeloyl-ACP (). In contrast, B. subtilis (blue box) utilizes BioI to break down long-chain fatty acids into pimeloyl-ACP. A secondary pathway exists in which free pimelic acid is converted to pimeloyl-ACP by BioW ().
Paper: Control of biotin biosynthesis in mycobacteria by a pyruvate carboxylase dependent metabolic signal. Nathaniel Lazar, et al. Mol Microbiol. ;106(6):1018-1031. PMC5916780, F1
Pathway figure: Control of biotin biosynthesis in mycobacteria by a pyruvate carboxylase dependent metabolic signal
